Candidate Homo sapiens genes, from OCR of the figure and alias matching: PIK3CA, AKT1, ERBB2, PIK3R1, PTEN, ARID1A

Caption: PI3K/AKT/mTOR pathway-related gene alterations involved in the pathogenesis of Endometriosis and Endometriosis-Associated Ovarian Cancer. Normal uterine epithelium harboring activating mutations in PIK3CA, AKT1, ERBB2, and PIK3R1 and is correlated with a higher tendency towards endometriosis development [30,32,33,34], while endometriotic epithelium carrying additional activating mutations in PIK3CA and inactivating mutations in PTEN and ARID1A is more likely to undergo malignant transformation [35]. Molecules depicted in green are components of the PI3K/AKT/mTOR signaling pathway. ARID1A, depicted in purple, does not actively participate in mTOR signaling, but closely interacts with it, in such a way that loss of ARID1A expression probably allows the function of the mTOR pathway, which is enhanced by the aforementioned genetic alterations, to induce carcinogenesis in ovarian endometriotic cysts. PIK3CA, Phosphatidylinositol-4,5-bisphosphate 3-kinase catalytic subunit alpha; AKT1, RAC-Alpha serine/threonine-protein kinase; ERBB2, Human epidermal growth factor receptor 2; PIK3R1, Phosphoinositide-3-kinase regulatory subunit 1; PTEN, Phosphatase, and tensin homolog; ARID1A, AT-rich interaction domain 1A
Paper: Endometriosis-Associated Ovarian Carcinomas: How PI3K/AKT/mTOR Pathway Affects Their Pathogenesis. Tatiana S. Driva, et al. Biomolecules. 2023 Aug;13(8). PMC10452661, F1
Pathway figure: PI3K/AKT/mTOR pathway-related gene alterations involved in the pathogenesis of Endometriosis and Endometriosis-Associated Ovarian Cancer
